Candidate Homo sapiens genes, from OCR of the figure and alias matching: MANEA, TLR7, C5, C6, C7, C8A, C8B, C8G, C9, RIGI, IFNA1, IFIH1, PDC, PNKD, CD8A, CD8B

Caption: SARS-CoV-2 infects epithelial cells of the nasopharyngeal tract and enters the cytoplasm. Here, the Spike protein and the M-protein inhibit cytoplasmic pathogen-recognition receptors (PRRs) like RIG-I and MDA-5. This results in abrogated stimulation of interferon (IFN) regulatory factors (IRFs), which are key to eliciting an antiviral type I and type III IFN response. Below the infected epithelium sentinel immune cells like macrophages (Mac) or plasmacytoid dendritic cells (pDCs) encounter the virus by endosomal uptake. In the endosome, binding of single stranded RNA of SARS-CoV-2 results in activation of TLR7. In the case of an active toll-like receptor (TLR)7-signaling pathway (left), TLR7-engagement results in a cytokine and interferon response. This secondary IFN release by sentinel cells can bring about the antiviral response by augmenting natural killer (NK) and CD8 cytotoxic T cell activities, thereby containing infection with SARS-CoV-2, and preventing systemic spread. In contrast, vulnerable patients with either loss-of-function alleles of TLR7 or a downregulated TLR-signaling pathway prior to infection (right) lack also this second IFN response. Age-related inflammation or inflammation related to visceral adipose tissue (VAT) leads to an enhanced expression of microRNA-146a (miR-146). In turn, miR-146 targets downstream signaling molecules of the TLR7-pathway including interleukin-1 receptor-associated kinase 1 (IRAK1) or TNF receptor associated factor 6 (TRAF6). Ultimately, the response of the TLR7-signaling pathway is subdued even though the receptor TLR7 itself is sensing viral RNA, and the IFN response by sentinel cells is missing. SARS-CoV-2 can then spread systemically, thereby establishing severe forms of COVID-19 disease
Paper: What’s happening where when SARS-CoV-2 infects: are TLR7 and MAFB sufficient to explain patient vulnerability?. Ludwig Englmeier, et al. Immun Ageing. 2022;19:6. PMC8783172, F2
Pathway figure: What’s happening where when SARS-CoV-2 infects: are TLR7 and MAFB sufficient to explain patient vulnerability?
